Curated chemical-gene interactions, Comparative Toxicogenomics Database
Organism: Homo sapiens

The compound results in increased expression of mRNA:
- IER3, LGALS1, RHOC, TIMP1 (PMID 22579512)
- ABCB1, UGT1A6, UGT1A7 (PMID 15566942)
- CXCL8, IL6, TNF (PMID 25433334)
- CYP1A1, CYP1A2, CYP1B1 (PMID 12107646)
- FOS, JUN (PMID 12799773)
- SLC3A2, SLC7A5 (PMID 26621329)
- AKR1C1 (PMID 17253728)
- ESR1 (PMID 11922773)

The compound results in increased expression of protein:
- CYP1A1, CYP1B1 (PMID 31087746)
- ICAM1 (PMID 22313677)

The compound results in increased activity of protein:
- AHR (PMID 17665671)
- CASP3 (PMID 21571051)

The compound results in decreased activity of protein:
- AR (PMID 12799773)
- CAT (PMID 21571051)

The compound results in decreased expression of mRNA:
- NDC80, PAH (PMID 22579512)

Interactions in context:
- alpha-naphthoflavone inhibits the reaction [[the compound binds to and results in increased activity of AHR protein] which results in increased expression of CYP1A1 mRNA] (PMID 12799773)
- [benz(a)anthracene co-treated with Benzo(a)pyrene co-treated with benzo(j)fluoranthene co-treated with benzo(k)fluoranthene co-treated with the compound co-treated with fluoranthene co-treated with pyrene] promotes the reaction [indeno(1,2,3-cd)pyrene results in increased activity of AHR protein] (PMID 17665671)
- [benz(a)anthracene co-treated with Benzo(a)pyrene co-treated with benzo(j)fluoranthene co-treated with benzo(k)fluoranthene co-treated with the compound co-treated with indeno(1,2,3-cd)pyrene co-treated with fluoranthene] promotes the reaction [pyrene results in increased activity of AHR protein] (PMID 17665671)
- [benz(a)anthracene co-treated with Benzo(a)pyrene co-treated with benzo(j)fluoranthene co-treated with benzo(k)fluoranthene co-treated with the compound co-treated with indeno(1,2,3-cd)pyrene co-treated with pyrene] promotes the reaction [fluoranthene results in increased activity of AHR protein] (PMID 17665671)
- [benz(a)anthracene co-treated with Benzo(a)pyrene co-treated with benzo(j)fluoranthene co-treated with benzo(k)fluoranthene co-treated with indeno(1,2,3-cd)pyrene co-treated with fluoranthene co-treated with pyrene] promotes the reaction [the compound results in increased activity of AHR protein] (PMID 17665671)
- [benz(a)anthracene co-treated with Benzo(a)pyrene co-treated with benzo(j)fluoranthene co-treated with the compound co-treated with indeno(1,2,3-cd)pyrene co-treated with fluoranthene co-treated with pyrene] promotes the reaction [benzo(k)fluoranthene results in increased activity of AHR protein] (PMID 17665671)
- [benz(a)anthracene co-treated with Benzo(a)pyrene co-treated with benzo(k)fluoranthene co-treated with the compound co-treated with indeno(1,2,3-cd)pyrene co-treated with fluoranthene co-treated with pyrene] promotes the reaction [benzo(j)fluoranthene results in increased activity of AHR protein] (PMID 17665671)
- [benz(a)anthracene co-treated with benzo(j)fluoranthene co-treated with benzo(k)fluoranthene co-treated with the compound co-treated with indeno(1,2,3-cd)pyrene co-treated with fluoranthene co-treated with pyrene] promotes the reaction [Benzo(a)pyrene results in increased activity of AHR protein] (PMID 17665671)
- [Benzo(a)pyrene co-treated with benzo(j)fluoranthene co-treated with benzo(k)fluoranthene co-treated with the compound co-treated with indeno(1,2,3-cd)pyrene co-treated with fluoranthene co-treated with pyrene] promotes the reaction [benz(a)anthracene results in increased activity of AHR protein] (PMID 17665671)
- the compound binds to and results in increased activity of AHR protein (PMID 12799773)
- [the compound binds to and results in increased activity of AHR protein] which results in increased expression of CYP1A1 mRNA (PMID 12799773)
- the compound promotes the reaction [AHR protein results in increased expression of CYP1A1 mRNA] (PMID 21781905)
- the compound binds to and results in decreased activity of AR protein (PMID 10771140)
- the compound inhibits the reaction [Metribolone results in increased activity of AR protein] (PMID 18324785)
- [benz(a)anthracene co-treated with benzo(b)fluoranthene co-treated with Benzo(a)pyrene co-treated with the compound] results in increased expression of CYP1A1 mRNA (PMID 38237855)
- [benz(a)anthracene co-treated with benzo(b)fluoranthene co-treated with Benzo(a)pyrene co-treated with the compound] results in increased expression of CYP1A1 protein (PMID 38237855)
- [CYP1A1 protein co-treated with Trichloroepoxypropane] results in increased metabolism of the compound (PMID 8961944)
- EPHX1 protein promotes the reaction [CYP1A1 protein results in increased metabolism of the compound] (PMID 8961944)
- [CYP1A2 protein co-treated with Trichloroepoxypropane] results in increased metabolism of the compound (PMID 8961944)
- EPHX1 protein promotes the reaction [CYP1A2 protein results in increased metabolism of the compound] (PMID 8961944)
- [benz(a)anthracene co-treated with benzo(b)fluoranthene co-treated with Benzo(a)pyrene co-treated with the compound] results in increased expression of CYP1B1 mRNA (PMID 38237855)
- [benz(a)anthracene co-treated with benzo(b)fluoranthene co-treated with Benzo(a)pyrene co-treated with the compound] results in increased expression of CYP1B1 protein (PMID 38237855)
- [Benzo(a)pyrene co-treated with benz(a)anthracene co-treated with the compound] results in increased expression of ESR1 mRNA (PMID 11922773)
- GSTM1 protein affects the metabolism of [the compound co-treated with Glutathione] (PMID 9403173)
- alpha-naphthoflavone inhibits the reaction [the compound inhibits the reaction [Dihydrotestosterone results in increased expression of KLK3 mRNA]] (PMID 12799773)
- alpha-naphthoflavone inhibits the reaction [the compound inhibits the reaction [Dihydrotestosterone results in increased expression of KLK3 protein]] (PMID 12799773)
- the compound inhibits the reaction [Dihydrotestosterone results in increased expression of KLK3 mRNA] (PMID 12799773)
- the compound inhibits the reaction [Dihydrotestosterone results in increased expression of KLK3 protein] (PMID 12799773)
- Proadifen promotes the reaction [the compound inhibits the reaction [Dihydrotestosterone results in increased expression of KLK3 protein]] (PMID 12799773)

Effects on cell and tissue processes:
- [the compound affects cholesterol homeostasis] which results in decreased abundance of Cholesterol, HDL (PMID 37019984)
- the compound results in increased glutathione metabolic process, in Alveolar Epithelial Cells, Cell Line (PMID 29526570)
- [the compound results in increased glutathione metabolic process] which results in decreased abundance of Glutathione, in Alveolar Epithelial Cells, Cell Line (PMID 29526570)
- the compound results in increased negative regulation of cell population proliferation, in Alveolar Epithelial Cells, Cell Line (PMID 29526570)
- the compound results in increased negative regulation of superoxide dismutase activity, in Alveolar Epithelial Cells, Cell Line (PMID 29526570)
- the compound results in increased positive regulation of execution phase of apoptosis, in Alveolar Epithelial Cells, Cell Line (PMID 29526570)
- the compound results in increased positive regulation of NF-kappaB transcription factor activity, in Lung, Epithelial Cells, Cell Line, Tumor (PMID 25433334)
- the compound results in increased positive regulation of reactive oxygen species biosynthetic process, in Alveolar Epithelial Cells, Cell Line (PMID 29526570)

Compound: chrysene (MeSH C031180)
